# References for The Imipenum resistance-associated porin, CarO (CarO) Family (TC 1.B.63)

AlQumaizi, K.I., S. Kumar, R. Anwer, and S. Mustafa. (2022). Differential Gene Expression of Efflux Pumps and Porins in Clinical Isolates of MDR. Life (Basel) 12:.
Fonseca, E.L., E. Scheidegger, F.S. Freitas, R. Cipriano, and A.C. Vicente. (2013). Carbapenem-resistant Acinetobacter baumannii from Brazil: role of carO alleles expression and blaOXA-23 gene. BMC Microbiol 13: 245.
Siroy, A., V. Molle, C. Lemaître-Guillier, D. Vallenet, M. Pestel-Caron, A.J. Cozzone, T. Jouenne, and E. Dé. (2005). Channel formation by CarO, the carbapenem resistance-associated outer membrane protein of Acinetobacter baumannii. Antimicrob. Agents Chemother. 49: 4876-4883.
Yang, H., L. Huang, P.A. Barnie, Z. Su, Z. Mi, J. Chen, V. Aparna, D. Kumar, and H. Xu. (2015). Characterization and distribution of drug resistance associated β-lactamase, membrane porin and efflux pump genes in MDR A. baumannii isolated from Zhenjiang, China. Int J Clin Exp Med 8: 15393-15402.
Zahn, M., T. D''Agostino, E. Eren, A. Baslé, M. Ceccarelli, and B. van den Berg. (2015). Small-Molecule Transport by CarO, an Abundant Eight-Stranded β-Barrel Outer Membrane Protein from Acinetobacter baumannii. J. Mol. Biol. 427: 2329-2339.
Zhu, L.J., X.Y. Chen, and P.F. Hou. (2019). Mutation of CarO participates in drug resistance in imipenem-resistant Acinetobacter baumannii. J Clin Lab Anal 33: e22976.